MNXR148458: reaction in the MetaNetX namespace

Reaction: a cytosine32 in tRNA (MNXM1089724) + an [L-cysteine desulfurase]-S-sulfanyl-L-cysteine (MNXM146527) + 2 a reduced ferredoxin [iron-sulfur] cluster (MNXM169) + H(+) (MNXM1) + ATP (MNXM3) = diphosphate (MNXM11) + an [L-cysteine desulfurase]-L-cysteine (MNXM146528) + 2 an oxidized ferredoxin [iron-sulfur] cluster (MNXM178) + AMP (MNXM728294) + a 2-thiocytosine32 in tRNA (MNXM743744)
Mass and charge balanced.
Compounds:
- a cytosine32 in tRNA (MNXM1089724; metacycM:Cytosine-32-In-tRNAs), C9H11N3O11P2*2, charge -2, SMILES [*]OP(=O)([O-])OC[C@H]1O[C@@H](N2C=CC(N)=NC2=O)[C@H](O)[C@@H]1OP(=O)([O-])O[*]
- an [L-cysteine desulfurase]-S-sulfanyl-L-cysteine (MNXM146527; metacycM:L-Cysteine-Desulfurase-persulfide), C3H5NOS2*2, charge 0, SMILES [*]N[C@@H](CSS)C([*])=O
- a reduced ferredoxin [iron-sulfur] cluster (MNXM169; metacycM:Reduced-ferredoxins), Fe2S2*8, charge 1, SMILES [*][*][Fe+2]1([*][*])[S-2][Fe+3]([*][*])([*][*])[S-2]1
- H(+) (MNXM1; mnx:PROTON), H, charge 1, SMILES [H+]
- ATP (MNXM3; chebi:30616), C10H12N5O13P3, charge -4, SMILES NC1=NC=NC2=C1N=CN2[C@@H]1O[C@H](COP(=O)([O-])OP(=O)([O-])OP(=O)([O-])[O-])[C@@H](O)[C@H]1O
- diphosphate (MNXM11; chebi:33019), HO7P2, charge -3, SMILES [H]OP(=O)([O-])OP(=O)([O-])[O-]
- an [L-cysteine desulfurase]-L-cysteine (MNXM146528; metacycM:Cysteine-Desulfurase-L-cysteine), C3H5NOS*2, charge 0, SMILES [*]N[C@@H](CS)C([*])=O
- an oxidized ferredoxin [iron-sulfur] cluster (MNXM178; metacycM:Oxidized-ferredoxins), Fe2S2*8, charge 2, SMILES [*][*][Fe+3]1([*][*])[S-2][Fe+3]([*][*])([*][*])[S-2]1
- AMP (MNXM728294; chebi:456215), C10H12N5O7P, charge -2, SMILES NC1=NC=NC2=C1N=CN2[C@@H]1O[C@H](COP(=O)([O-])[O-])[C@@H](O)[C@H]1O
- a 2-thiocytosine32 in tRNA (MNXM743744; metacycM:2-Thiocytosine-32-In-tRNAs), C9H11N3O10P2S*2, charge -2, SMILES [*]OP(=O)([O-])OC[C@H]1O[C@@H](N2C=CC(N)=NC2=S)[C@H](O)[C@@H]1OP(=O)([O-])O[*]
EC numbers: 2.8.1.M2

The same reaction in each source database:
- MetaCyc TRNA-S-TRANSFERASE-RXN: an [L-cysteine desulfurase]-S-sulfanyl-L-cysteine + a cytosine32 in tRNA + ATP + 2 a reduced ferredoxin [iron-sulfur] cluster + H+ => an [L-cysteine desulfurase]-L-cysteine + a 2-thiocytosine32 in tRNA + AMP + diphosphate + 2 an oxidized ferredoxin [iron-sulfur] cluster
